MNXR174226: 3-Hydroxyacyl-[acyl-carrier protein] dehydratase

Reaction: a trans-2-enoyl-[acyl-carrier protein] + H2O = (R)-3-Hydroxyacyl-[acyl-carrier protein]
Not balanced or not checked.
EC numbers: 4.2.1.-

The same reaction in each source database:
- ModelSEED rxn17757 (3-Hydroxyacyl-[acyl-carrier protein] dehydratase; (3R)-3-hydroxyacyl-[acyl-carrier protein] hydro-lyase (trans-2-enoyl-[acyl-carrier protein]-forming); 3-HYDROXYDECANOYL-ACP-DEHYDR-RXN.c): (R)-3-Hydroxyacyl-[acyl-carrier protein] = H2O + trans-2,3-Dehydroacyl-[acyl-carrier protein]
